A biochemical reaction

## Equation
Guanosine + H2O <=> Guanine + D-Ribose

## Compounds
H2O (C00001, H2O)
D-Ribose (C00121, C5H10O5)
Guanine (C00242, C5H5N5O)
Guanosine (C00387, C10H13N5O5)

## Substrate-product pairs
Guanine / Guanosine (RC00063)
D-Ribose / Guanosine (RC00318)

## Pathways
Purine metabolism (map00230)
Metabolic pathways (map01100)
Nucleotide metabolism (map01232)

This reaction is guanosine ribohydrolase.
KEGG reaction R01677

## Enzymes
purine nucleosidase (EC 3.2.2.1)
ribosylpyrimidine nucleosidase (EC 3.2.2.8)

## Orthologs
purine nucleosidase (K01239)

## Cross-references
RHEA: 30774
